RHEA:24764: UDP-2,3-diacetamido-2,3-dideoxyglucuronic acid 2-epimerase

Enzyme classification: EC 5.1.3.23, UDP-2,3-diacetamido-2,3-dideoxyglucuronic acid 2-epimerase
Equation: UDP-2,3-diacetamido-2,3-dideoxy-alpha-D-glucuronate = UDP-2,3-diacetamido-2,3-dideoxy-alpha-D-mannuronate
Participants:
- UDP-2,3-diacetamido-2,3-dideoxy-alpha-D-glucuronate [UDP-2,3-diacetamido-2,3-dideoxy-α-D-glucuronate]: CHEBI:58745; formula C19H25N4O18P2, charge -3; SMILES CC(=O)N[C@H]1[C@@H](OP(=O)([O-])OP(=O)([O-])OC[C@H]2O[C@@H](n3ccc(=O)[nH]c3=O)[C@H](O)[C@@H]2O)O[C@H](C(=O)[O-])[C@@H](O)[C@@H]1NC(C)=O
- UDP-2,3-diacetamido-2,3-dideoxy-alpha-D-mannuronate [UDP-2,3-diacetamido-2,3-dideoxy-α-D-mannuronate]: CHEBI:58746; formula C19H25N4O18P2, charge -3; SMILES CC(=O)N[C@@H]1[C@@H](OP(=O)([O-])OP(=O)([O-])OC[C@H]2O[C@@H](n3ccc(=O)[nH]c3=O)[C@H](O)[C@@H]2O)O[C@H](C(=O)[O-])[C@@H](O)[C@@H]1NC(C)=O
Reaction SMILES (left to right): CC(=O)N[C@H]1[C@@H](OP(=O)([O-])OP(=O)([O-])OC[C@H]2O[C@@H](N3C=CC(=O)NC3=O)[C@H](O)[C@@H]2O)O[C@H](C(=O)[O-])[C@@H](O)[C@@H]1NC(C)=O>>CC(=O)N[C@@H]1[C@@H](OP(=O)([O-])OP(=O)([O-])OC[C@H]2O[C@@H](N3C=CC(=O)NC3=O)[C@H](O)[C@@H]2O)O[C@H](C(=O)[O-])[C@@H](O)[C@@H]1NC(C)=O
Status: approved, chemically balanced.
Cross-references: MetaCyc 5.1.3.23-RXN; KEGG R09600

Enzymes curated in Swiss-Prot (1 proteins, 1 organisms):
- Pseudomonas aeruginosa (strain ATCC 15692 / DSM 22644 / CIP 104116 / JCM 14847 / LMG 12228 / 1C / PRS 101 / PAO1): wbpI, UDP-2,3-diacetamido-2,3-dideoxy-D-glucuronate 2-epimerase (G3XD61; experimental; PMID:17346239)

Literature: PMID:17346239, PMID:11526328
